KLF13 (KLF transcription factor 13)
Homo sapiens, CollecTRI

Content: signed transcription factor to target gene interactions collected from curated and text-mined resources

Activated targets (2):
- CCL5 (C-C motif chemokine ligand 5): CytReg, ExTRI, TRRUST; PMID 12050170, 12093895, 17074812, 17513757, 20589685, 22797700
- TAGLN (transgelin): ExTRI, NTNU curated; PMID 10642511

Repressed targets (4):
- CYP11A1 (cytochrome P450 family 11 subfamily A member 1): ExTRI, GEREDB, NTNU curated; PMID 18056793
- CYP1A1 (cytochrome P450 family 1 subfamily A member 1): ExTRI, GEREDB, NTNU curated; PMID 12036432
- LDLR (low density lipoprotein receptor): ExTRI, NTNU curated, TRRUST; PMID 16303770, 18056793
- SMAD7 (SMAD family member 7): GEREDB; PMID 12244575

Targets with no sign in the literature, counted as activated by default (8):
- CREBBP (CREB binding lysine acetyltransferase): ExTRI; PMID 17074812
- IL4 (interleukin 4): ExTRI; PMID 24821970
- KAT2B (lysine acetyltransferase 2B): ExTRI; PMID 17074812
- KLF13 (KLF transcription factor 13): ExTRI; PMID 17245133, 17513757
- LHB (luteinizing hormone subunit beta): ExTRI; PMID 18056793
- NOS2 (nitric oxide synthase 2): ExTRI; PMID 12590140
- STAR (steroidogenic acute regulatory protein): ExTRI, GEREDB, NTNU curated; PMID 18056793
- ZNF268 (zinc finger protein 268): ExTRI; PMID 22235304
